Relations between molecules in a Homo sapiens pathway from HumanCyc.
The pairs below are inferred automatically from reactions and complexes. Any citations are for those, not for the pair itself.

NADP(3-) affects PYCR1 [PMID 2722838, 24431009].
AADAT catalyses a step that precedes the step catalysed by DHTKD1 [PMID 2188967, 9727038, 11752427, 12126930, 15946682, 18056995 and 2 more].
CRYM catalyses a step that precedes the step catalysed by PIPOX [PMID 10642506, 10772957, 17242435, 21332720, 24043460, 25931162].
PYCR1 catalyses a step that precedes the step catalysed by PIPOX [PMID 10772957, 24431009].
1-piperideine-2-carboxylate is consumed under control of CRYM [PMID 17242435, 21332720, 25931162].
2-oxoglutarate(2-) is consumed under control of AADAT [PMID 12126930, 13069505, 18056995, 18056996, 18620547].
Each of coenzyme A(4-), 2-oxoadipate(2-) is consumed under control of DHTKD1 [PMID 2188967, 9727038, 11752427, 15946682, 23141293].
L-2-aminoadipate(1-) is consumed under control of AADAT [PMID 12126930, 18056995, 18056996].
(S)-1-piperideine-6-carboxylate is consumed under control of PYCR1 [PMID 24431009].
L-pipecolic acid zwitterion is consumed under control of PIPOX [PMID 10642506, 10772957, 24043460].
1-piperideine-2-carboxylate is used to produce L-pipecolic acid zwitterion [PMID 17242435, 25931162].
2-oxoglutarate(2-) is used to produce L-glutamate(1-) [PMID 429360, 454616, 754189, 1737786, 1931970, 1973834 and 49 more]; 2-oxoadipate(2-) [PMID 8087205, 12126930, 18056995, 18056996]; 6-amino-2-oxohexanoic acid zwitterion.
L-lysinium(1+) is used to produce ammonium, hydrogen peroxide [PMID 6811962, 10485319, 10772957]; 6-amino-2-oxohexanoic acid zwitterion, L-glutamate(1-).
coenzyme A(4-) is used to produce glutaryl-CoA(5-) [PMID 2188967, 9620315, 9727038, 11752427, 15946682, 16602100].
2-oxoadipate(2-) is used to produce glutaryl-CoA(5-) [PMID 2188967, 9727038, 11752427, 15946682].
6-amino-2-oxohexanoic acid zwitterion is used to produce 1-piperideine-2-carboxylate.
L-2-aminoadipate(1-) is used to produce 2-oxoadipate(2-), L-glutamate(1-) [PMID 8087205, 12126930, 18056995, 18056996].
(S)-1-piperideine-6-carboxylate is used to produce L-2-aminoadipate(1-), L-pipecolic acid zwitterion.
L-pipecolic acid zwitterion is used to produce (S)-1-piperideine-6-carboxylate, hydrogen peroxide [PMID 10642506, 24043460].
AADAT controls production of L-glutamate(1-) [PMID 12126930, 13069505, 18056995, 18056996, 18620547]; 2-oxoadipate(2-) [PMID 12126930, 18056995, 18056996].
CRYM controls production of L-pipecolic acid zwitterion [PMID 17242435, 21332720, 25931162].
DHTKD1 controls production of glutaryl-CoA(5-) [PMID 2188967, 9727038, 11752427, 15946682, 23141293].
PIPOX controls production of (S)-1-piperideine-6-carboxylate, hydrogen peroxide [PMID 10642506, 10772957, 24043460].
PYCR1 controls production of L-pipecolic acid zwitterion [PMID 24431009].
2-oxoglutarate(2-) reacts with L-lysinium(1+) [PMID 6434529, 10775527]; L-2-aminoadipate(1-) [PMID 8087205, 12126930, 18056995, 18056996].
coenzyme A(4-) reacts with 2-oxoadipate(2-) [PMID 2188967, 9727038, 11752427, 15946682].

Genes (5): AADAT, CRYM, DHTKD1, PIPOX, PYCR1
Small molecules (14): (S)-1-piperideine-6-carboxylate; 1-piperideine-2-carboxylate; 2-oxoadipate(2-); 2-oxoglutarate(2-); 6-amino-2-oxohexanoic acid zwitterion; L-2-aminoadipate(1-); L-glutamate(1-); L-lysinium(1+); L-pipecolic acid zwitterion; NADP(3-); ammonium; coenzyme A(4-); glutaryl-CoA(5-); hydrogen peroxide

Pathway: L-lysine degradation (pipecolate pathway)